Candidate Homo sapiens genes, from OCR of the figure and alias matching: CD4, APC, LAG3, TIGIT, CD80, CD86, ELL, ARG1

Caption: The immune environment surrounding a transplanted organ. 1) CTLA-4-CD80/86 interaction between Tregs and APCs resulting in increased tryptophan metabolism by APCs via IDO-dependent pathway. 2) LAG-3 and TIGIT on Tregs directing APCs towards a more tolerogenic phenotype. 3) Treg consumption of IL-2. 4) CD39 and CD73 acting as ectonucleotidases to break down ATP and 5’AMP to adenosine. 5) Tregs suppressing effector T cells via CTLA-4-CD80/86 interaction. 6) Tregs secreting anti-inflammatory cytokines to reduce the pro-inflammatory response, induce apoptosis of effector T cells, and promote the expansion of regulatory cell types. 7) MDSCs suppressing effector T cell, B cell, and NK cell proliferation via consumption of L-arginine in an iNOS dependent pathway. This mechanism is enhanced but upregulation of Arg-1 and HO-1 by MDSCs. 8) IL-10 and TGF-b secreted by MDSCs promoting the activation of Tregs. 9) CCL5 secreted by MDSCs establishing a graft-to-periphery gradient to recruit Tregs. 10) MDSCs promoting the suppressive function of Tregs via interaction between PD-L1 and PD-1. 11) IL-10 secreted by B10 cells promoting expansion of Tregs and exerting a broad array of anti-inflammatory effects. 12) Tregs inducing apoptosis of autoreactive B cells via interaction of PD-1 expressed on Tregs with PD-L1 on B cells.
Paper: Adoptive Transfer of Regulatory Immune Cells in Organ Transplantation. Nathaniel Oberholtzer, et al. Front Immunol. 2021;12:631365. PMC7960772, F1
Pathway figure: Immune environment surrounding a transplanted organ
